A drug

[Properties]
* Formula: C22H24N6O3
* Exact mass: 420.1910
* Mol weight: 420.46

[Efficacy]
* Anti-inflammatory, Antineoplastic, Macrophage colony-stimulating factor receptor antagonist

[Targets]
* CSF1R (FMS, CD115)

[Pathways of the targets]
* MAPK signaling pathway (hsa04010)
* Cytokine-cytokine receptor interaction (hsa04060)

This drug is Pimicotinib (USAN/INN).
KEGG drug D12938

[Classification]
* Target-based classification of drugs > Signaling molecules and receptors > Cytokine receptors > CSF and other factor receptors > CSF1R (FMS, CD115)

[Comment]
* Chemical structure group: DG03317

[Cross-references]
* CAS: 2253123-16-7
* PubChem: 497621351
